Curated chemical-gene interactions, Comparative Toxicogenomics Database
Organism: Rattus norvegicus

The compound results in decreased activity of protein:
- Gsr (PMID 2360207)

Interactions in context:
- Aminooxyacetic Acid inhibits the reaction [the compound results in decreased activity of GSR protein] (PMID 2360207)
- bis(4-nitrophenyl)phosphate inhibits the reaction [the compound results in decreased activity of GSR protein] (PMID 2360207)

Compound: N-acetyl-S-pentachloro-1,3-butadienylcysteine (MeSH C049739)
